Pathway figure: Reperfusion Injury Salvage Kinase (RISK) and Survivor Activating Factor Enhancement (SAFE) pathway model of ischaemic conditioning
Paper: 9th Hatter Biannual Meeting: position document on ischaemia/reperfusion injury, conditioning and the ten commandments of cardioprotection. R. M. Bell, et al. Basic Res Cardiol. 2016;111:41. PMC4863033, Fig. 2

Caption: Reperfusion Injury Salvage Kinase (RISK) and Survivor Activating Factor Enhancement (SAFE) pathway model of ischaemic conditioning. The acute ischaemic stress of non-injurious ischaemia leads to the release of multiple stress-inducible factors that may activate through G-protein coupled receptors (GCPR) or receptor tyrosine kinases (RTK) to induce the RISK cascade, or through inflammatory cytokines via the glycoprotein 130 (gp130) or tumour necrosis factor receptor (TNFR) to activate the SAFE pathway. The resulting signalling cascade then impacts upon mitochondria, potentially inhibiting the mitochondrial permeability transition pore (mPTP) and other mitochondrial proteins such as connexin-43 (Cx43), or via the nucleus to induce, through promotors, new protein synthesis. PI3K (Phosphoinositide 3-kinase), Akt [Serine/threonine kinase (protein kinase B)], eNOS (Endothelial nitric oxide synthase), ERK (Extracellular signal-regulated kinases), JAK (Janus Kinase), MEK (Mitogen-activated protein kinase kinase), NO (Nitric oxide), p70S6K (p70 S6 ribosomal protein kinase), PKC (Protein Kinase C), Ras/Raf (small GTPase proteins), STAT (Signal transducer and activator of transcription)
